EXOSC9: innate immunity interactions
Curated in InnateDB. Organism: Homo sapiens.

Complex of 3 interactors (physical association). anti bait coimmunoprecipitation, eosinophilic myeloblast, peripheral blood, PMID 16273101
EXOSC9 interacts with TGFB1 (physical association; TGFB1 rna). anti bait coimmunoprecipitation, eosinophilic myeloblast, peripheral blood, PMID 18188456
HNRNPD interacts with EXOSC9 (physical association). anti bait coimmunoprecipitation, eosinophilic myeloblast, peripheral blood, PMID 16273101